Pyridoxine 5'-phosphate biosynthesis in Vibrio vulnificus (strain YJ016)

Class: Cofactor biosynthesis

Sub-pathway: pyridoxine 5'-phosphate from D-erythrose 4-phosphate
Step 1 of 5: D-erythrose-4-phosphate dehydrogenase, gene epd (VV2859), UniProt Q7MHL0, EC 1.2.1.72
  D-erythrose 4-phosphate + NAD(+) + H2O = 4-phospho-D-erythronate + NADH + 2 H(+) [RHEA:12056]
  Location: Cytoplasm
  Evidence for the pathway: by sequence model
Step 2 of 5: Erythronate-4-phosphate dehydrogenase, gene pdxB (VV2428), UniProt Q7MIT6, EC 1.1.1.290
  4-phospho-D-erythronate + NAD(+) = (R)-3-hydroxy-2-oxo-4-phosphooxybutanoate + NADH + H(+) [RHEA:18829]
  Location: Cytoplasm
  Function: Catalyzes the oxidation of erythronate-4-phosphate to 3-hydroxy-2-oxo-4-phosphonooxybutanoate.
  Evidence for the pathway: by sequence model
Step 3 of 5: Phosphoserine aminotransferase, gene serC (VV1451), UniProt Q7MLH6, EC 2.6.1.52
  O-phospho-L-serine + 2-oxoglutarate = 3-phosphooxypyruvate + L-glutamate [RHEA:14329]
  4-(phosphooxy)-L-threonine + 2-oxoglutarate = (R)-3-hydroxy-2-oxo-4-phosphooxybutanoate + L-glutamate [RHEA:16573]
  Cofactors: pyridoxal 5'-phosphate
  Location: Cytoplasm
  Function: Catalyzes the reversible conversion of 3-phosphohydroxypyruvate to phosphoserine and of 3-hydroxy-2-oxo-4-phosphonooxybutanoate to phosphohydroxythreonine.
  Evidence for the pathway: by sequence model
Step 4 of 5: 4-hydroxythreonine-4-phosphate dehydrogenase, gene pdxA (VV0479), UniProt Q7MP85, EC 1.1.1.262
  4-(phosphooxy)-L-threonine + NAD(+) = 3-amino-2-oxopropyl phosphate + CO2 + NADH [RHEA:32275]
  Cofactors: Zn(2+), Mg(2+), Co(2+)
  Location: Cytoplasm
  Evidence for the pathway: by sequence model
Step 5 of 5: Pyridoxine 5'-phosphate synthase, gene pdxJ (VV2828), UniProt Q7MHP1, EC 2.6.99.2
  3-amino-2-oxopropyl phosphate + 1-deoxy-D-xylulose 5-phosphate = pyridoxine 5'-phosphate + phosphate + 2 H2O + H(+) [RHEA:15265]
  Location: Cytoplasm
  Function: Catalyzes the complicated ring closure reaction between the two acyclic compounds 1-deoxy-D-xylulose-5-phosphate (DXP) and 3-amino-2-oxopropyl phosphate (1-amino-acetone-3-phosphate or AAP) to form pyridoxine 5'-phosphate (PNP) and inorganic phosphate.
  Evidence for the pathway: by sequence model
